Regulated entity: SMURF2
Type: protein
Organism: Homo sapiens
Identifier: Q9HAU4
Protein name: E3 ubiquitin-protein ligase SMURF2

Curated causal relations that act on it:
- AIMP1 (Aminoacyl tRNA synthase complex-interacting multifunctional protein 1) up-regulates SMURF2 by binding.
  Evidence (PMID 18448069; Homo sapiens): Here, we report that aimp1 negatively regulates tgf-? Signaling via stabilization of smurf2.
- AIMP1 (Aminoacyl tRNA synthase complex-interacting multifunctional protein 1) up-regulates the activity of SMURF2 by binding.
  Evidence (PMID 18448069; Homo sapiens): Here, we report that AIMP1 negatively regulates TGF-_ signaling via stabilization of Smurf2.
- RNF11 (RING finger protein 11) up-regulates the activity of SMURF2 by binding.
  Evidence (PMID 14755250; Homo sapiens, HEK-293 cell): RNF11 recruits AMSH to Smurf2 E3 ligase. Smurf2 promotes ubiquitination of AMSH in the presence of wt RNF11. Previously, we have shown that RNF11 interacts with the HECT-type E3 ligases AIP4 and Smurf2. Here, we show that RNF11 binds to AMSH in mammalian cells and that this interaction is independent of the RNF11 RING-finger domain and the PY motif. Our results also demonstrate that AMSH is ubiquitinated by Smurf2 E3 ligase in the presence of RNF11 and that a consequent reduction in its steady-state level requires both RNF11 and Smurf2. RNF11 therefore recruits AMSH to Smurf2 for ubiquitination, leading to its degradation by the 26S proteasome.
- SMAD2 (SMAD family member 2) up-regulates the activity of SMURF2 by binding.
  Evidence (PMID 11389444; Homo sapiens): We show that in the presence of TGF-beta signalling, Smad2 interacts through its proline-rich PPXY motif with the tryptophan-rich WW domains of Smurf2, a recently identified E3 ubiquitin ligases.Thus, stimulation by TGF-beta can induce the assembly of a Smad2-Smurf2 ubiquitin ligase complex that functions to target substrates for degradation.
- SMAD7 (SMAD family member 7) up-regulates the activity of SMURF2 by binding.
  Evidence (PMID 11163210; Chlorocebus aethiops, COS-1 cell): Smad7 Recruits Smurf2 to the TGFβ Receptor Complex. Here, we identify Smurf2, a C2-WW-HECT domain ubiquitin ligase and show that Smurf2 associates constitutively with Smad7. Smurf2 is nuclear, but binding to Smad7 induces export and recruitment to the activated TGF beta receptor, where it causes degradation of receptors and Smad7 via proteasomal and lysosomal pathways.
- ATM (Serine-protein kinase ATM) up-regulates the activity of SMURF2 by phosphorylation at Ser384 (KILRQELsQQQPQAG).
  Evidence (PMID 33097595; Mus musculus, MEF cell): Using biochemical approaches and MS analysis, we show that upon the onset of the DNA-damage response, SMURF2 becomes phosphorylated at Ser384 by ataxia telangiectasia mutated (ATM) serine/threonine kinase, and this phosphorylation is required for its interaction with RNF20.
- SMAD7 (SMAD family member 7) up-regulates the activity of SMURF2 by relocalization.
  Evidence (PMID 21791611; Homo sapiens): One of the major mechanisms underlying the inhibitory effect of Smad7 on TGF-_ signaling operates through accelerating T_RI turnover by recruiting ubiquitin E3 ligases such as Smurf1 and Smurf2
  Evidence (PMID 19352540; Homo sapiens): Smad7 also recruits the HECT type of E3 ubiquitin ligases, Smurf1 and Smurf2. It binds to Smurfs in the nucleus and translocates into the cytoplasm in response to TGF-_ and recruits the ubiquitin ligases to the activated type I receptor ALK5/T_RI, leading to the degradation of the receptor through the proteasomal pathway.
  Evidence (PMID 11163210; Homo sapiens): Smurf2 is nuclear, but binding to smad7 induces export and recruitment to the activated tgf beta receptor, where it causes degradation of receptors and smad7 via proteasomal and lysosomal pathways.
- Ub:E2 (complex: E2 conjugating enzyme, Ubiquitin) up-regulates the activity of SMURF2 by ubiquitination.
  Evidence (PMID 34199813; Homo sapiens): The ubiquitination process is mediated sequentially by three classes of enzymes consisting of a Ub-activating enzyme E1, a Ub-conjugating enzyme E2, and a Ub ligase E3. Ub is first activated by E1 in an adenosine 5′-triphosphate (ATP)-dependent manner t
- ZNF165 (Zinc finger protein 165) represses the expression of SMURF2 by transcriptional regulation.
  Evidence (PMID 26567849; Homo sapiens, breast cancer cell line): ZNF165 drives the unrestrained activation of transforming growth factor β (TGFβ) signalling by directly inactivating the expression of negative feedback pathway regulators, SMURF2, SMAD7 and PMEPA1.
- TRAF4 (TNF receptor-associated factor 4) destabilizes SMURF2 by ubiquitination at Lys119 (YQRLDLCkLGPNDND).
  Evidence (PMID 31076633; Homo sapiens): TRAF4 acts as an E3 ubiquitin ligase to ubiquitinate the K119 site of Smurf2 through the K48 ubiquitin chain and degrade Smurf2.
- TTC3 (E3 ubiquitin-protein ligase TTC3) down-regulates the quantity of SMURF2 by ubiquitination.
  Evidence (PMID 33718111; Homo sapiens): Tribbles homolog 3 ( TRB3 ) and Tetratricopeptide Repeat Domain 3 ( TTC3 ) directly ubiquitinate Smurf2 , thereby mediating Smurf2 degradation in a proteasome-dependent manner . Tribbles homolog 3 (TRB3) and Tetratricopeptide Repeat Domain 3 (TTC3) directly ubiquitinate Smurf2, thereby mediating Smurf2 degradation in a proteasome dependent manner.